# Phosphatidylserine lipase ABHD16A (gene ABHD16A, UniProt Q9Z1Q2, HMDBP12132); also called Alpha/beta hydrolase domain-containing protein 16A, HLA-B-associated transcript 5, Monoacylglycerol lipase ABHD16A, Abhydrolase domain-containing protein 16A, mBAT5

Organism: Mus musculus
EC: 3.1.-.-, 3.1.1.23
Specific function: Phosphatidylserine (PS) lipase that mediates the hydrolysis of phosphatidylserine to generate lysophosphatidylserine (LPS) (PubMed:25580854). LPS constitutes a class of signaling lipids that regulates immunological and neurological processes (PubMed:25580854). Has no activity towards diacylglycerol, triacylglycerol or lysophosphatidylserine lipase (By similarity). Also has monoacylglycerol lipase activity, with preference for 1-(9Z,12Z-octadecadienoyl)-glycerol (1-LG) and 2-glyceryl-15-deoxy-Delta(12,14)-prostaglandin J2 (15d-PGJ(2)-G) (PubMed:25290914).
Domains: Abhydrolase_1 (PF00561)

## Associated metabolites
Diacylglycerol

## Gene Ontology
Biological process: monoacylglycerol catabolic process; phosphatidylserine catabolic process; prostaglandin catabolic process
Cellular component: integral to membrane; membrane
Molecular function: acylglycerol lipase activity; phospholipase activity; palmitoyl-(protein) hydrolase activity

## References
PMID 15489334, PMID 14656967, PMID 21183079, PMID 25290914, PMID 25580854